tamoxifen
Type: chemical
Organism: Homo sapiens
Identifier: CHEBI:41774

Targets:
- tamoxifen (chemical) up-regulates GPER1 by chemical activation. PMID 15539556
- tamoxifen (chemical) down-regulates the activity of ESR1 by chemical inhibition. PMID 20512796
- tamoxifen (chemical) down-regulates the activity of ESR2 by chemical inhibition. PMID 20512796